Reaction: 3 Malonyl-CoA + Octanoyl-CoA <-> Unknown + 4 Coenzyme A + 3 CO2 (SABIO-RK)

Medicago sativa: naringenin-chalcone synthase (EC 2.3.1.74), CHS2 (P30074). Source: Expanding the biosynthetic repertoire of plant type III polyketide synthases by altering starter molecule specificity (PMID 11959984).
  Malonyl-CoA + Octanoyl-CoA => Coenzyme A + Unknown + CO2; recombinant; pH 7, 25 °C; concentration(Malonyl-CoA) 0.0005 M, kcat 0.04567 s^-1, Km(Octanoyl-CoA) 3.8e-06 M, concentration(Octanoyl-CoA) 5e-07 to 0.00018 M, kcat/Km(Octanoyl-CoA) 1.202e+04 M^-1 s^-1
  Octanoyl-CoA + Malonyl-CoA => Unknown + Coenzyme A + CO2
  Malonyl-CoA + Octanoyl-CoA => Coenzyme A + Unknown + CO2
Ruta graveolens: acridone synthase (EC 2.3.1.159), ACS2 (Q9FSC0). Source: Expanding the biosynthetic repertoire of plant type III polyketide synthases by altering starter molecule specificity (PMID 11959984).
  Octanoyl-CoA + Malonyl-CoA => CO2 + Unknown + Coenzyme A; recombinant; pH 7, 25 °C; Km(Octanoyl-CoA) 3.9e-06 M, kcat 0.013 s^-1, kcat/Km(Octanoyl-CoA) 3340 M^-1 s^-1, concentration(Octanoyl-CoA) 5e-07 to 0.00018 M, concentration(Malonyl-CoA) 0.0005 M